PKP1 (plakophilin 1 (ectodermal dysplasia/skin fragility syndrome))
Signalling relations curated in SPIKE. Organism: Homo sapiens.

Interacts with: WIPI1 (IP) [PMID 20562859]; GOSR1 (IP) [PMID 20562859]; RAB24 (IP) [PMID 20562859]